beta-D-Glucose 6-phosphate (cpd00863) in ModelSEED biochemistry

formula C6H11O9P, charge -2, mass 259.0; SMILES O=P([O-])([O-])OC[C@H]1O[C@@H](O)[C@H](O)[C@@H](O)[C@@H]1O; InChIKey NBSCHQHZLSJFNQ-VFUOTHLCSA-L

Synonyms: 6-O-phosphonato-beta-D-glucopyranose; D-glucose-6-P; D-glucose-6-phosphate; beta-D-glucopyranose 6- phosphate; beta-D-glucose 6-phosphate dianion; beta-D-glucose-6-P; glucose-6-P; glucose-6-phosphate

KEGG C01172; MetaCyc GLC-6-P; ChEBI 58247; BiGG g6p_B

Formed in:
- ATP + beta-D-Glucose <=> ADP + H+ + beta-D-Glucose 6-phosphate (rxn01169, EC 2.7.1.1, 2.7.1.2)
- beta-D-Glucose 1-phosphate <=> beta-D-Glucose 6-phosphate (rxn01967, EC 5.4.2.6)
- D-glucose-6-phosphate <=> beta-D-Glucose 6-phosphate (rxn01977, EC 5.1.3.15, 5.3.1.9)
- beta-D-Glucose => beta-D-Glucose 6-phosphate (rxn06120, EC 2.7.1.63)
- ATP + D-Glucose <=> ADP + H+ + beta-D-Glucose 6-phosphate (rxn09502)
- Glucose-1-phosphate <=> beta-D-Glucose 6-phosphate (rxn12204, EC 5.4.2.2)
- ITP + beta-D-Glucose <=> H+ + IDP + beta-D-Glucose 6-phosphate (rxn15059, EC 2.7.1.1)
- NADP + D-glucitol 6-phosphate <=> NADPH + H+ + beta-D-Glucose 6-phosphate (rxn15071, EC 1.1.1.200)
- H2O + Trehalose 6-phosphate <=> beta-D-Glucose + beta-D-Glucose 6-phosphate (rxn15074, EC 3.2.1.122, 3.2.1.93)
- H2O + maltose-6-phosphate <=> beta-D-Glucose + beta-D-Glucose 6-phosphate (rxn15076, EC 3.2.1.122)
- H2O + cellobiose 6-phoshate <=> beta-D-Glucose + beta-D-Glucose 6-phosphate (rxn15078, EC 3.2.1.86)
- Glycerol-3-phosphate + beta-D-Glucose <=> Glycerol + beta-D-Glucose 6-phosphate (rxn15080, EC 2.7.1.142)
- dATP + beta-D-Glucose <=> H+ + dADP + beta-D-Glucose 6-phosphate (rxn15149, EC 2.7.1.1)
- Phosphate + Trehalose 6-phosphate <=> beta-D-Glucose 1-phosphate + beta-D-Glucose 6-phosphate (rxn15551, EC 2.4.1.216)
- H2O + Fructoselysine 6-phosphate <=> L-Lysine + beta-D-Glucose 6-phosphate (rxn15723, EC 3.5.-.-)
- H2O + Fructoselysine 6-phosphate <=> D-Lysine + beta-D-Glucose 6-phosphate (rxn15724, EC 3.5.-.-)
- beta-D-Glucose + Acyl phosphate <=> Carboxylic acid + beta-D-Glucose 6-phosphate (rxn15730, EC 2.7.1.61)
- ADP + beta-D-Glucose <=> AMP + H+ + beta-D-Glucose 6-phosphate (rxn15954, EC 2.7.1.147)
- H2O + 6-Phosphosucrose => beta-D-Glucose 6-phosphate + beta-D-Fructose (rxn17953, EC 3.2.1.26)
- Phosphoenolpyruvate [inside] + beta-D-Glucose [outside] => Pyruvate [inside] + beta-D-Glucose 6-phosphate [inside] (rxn27344)
- Phosphate [inside] + beta-D-Glucose 6-phosphate [outside] <=> Phosphate [outside] + beta-D-Glucose 6-phosphate [inside] (rxn29095)
- beta-D-Glucose 6-phosphate [outside] <=> beta-D-Glucose 6-phosphate [inside] (rxn29246)
- H2O + 6-Phosphosucrose => D-Fructose + beta-D-Glucose 6-phosphate (rxn30584, EC 3.2.1.26, 3.2.1.26-)
- alpha-D-Glucose 6-phosphate <=> beta-D-Glucose 6-phosphate (rxn31240, EC 5.1.3.15)
- H+ + beta-glucose-1,6-diphosphate + Protein-L-Aspartates <=> beta-D-Glucose 6-phosphate + Phosphorylated-beta-phosphoglucomutase (rxn41330)
- H2O + methyl beta-D-glucoside 6-phosphate <=> Methanol + beta-D-Glucose 6-phosphate (rxn44614)
- H2O + alpha-D-glucopyranosyl-(1&harr,2)-beta-D-fructofuranoside 6-phosphate <=> beta-D-Glucose 6-phosphate + beta-D-Fructose (rxn46963)
Consumed in:
- NADP + beta-D-Glucose 6-phosphate <=> NADPH + H+ + 6-phospho-D-glucono-1-5-lactone (rxn01975, EC 1.1.1.49)
- beta-D-Glucose 6-phosphate <=> D-fructose-6-phosphate (rxn02380, EC 5.3.1.9)
- Quinol + beta-D-Glucose 6-phosphate => H2O + Arbutin-6P (rxn03481, EC 3.2.1.86)
- beta-D-Glucose 6-phosphate + Saligenin => H2O + Salicin-6P (rxn03482, EC 3.2.1.86)
- UDP-glucose + beta-D-Glucose 6-phosphate <=> UDP + H+ + Trehalose 6-phosphate (rxn12303, EC 2.4.1.15)
- H2O + beta-D-Glucose 6-phosphate => Phosphate + beta-D-Glucose (rxn15029, EC 3.1.3.58, 3.1.3.9)
- GDP-glucose + beta-D-Glucose 6-phosphate <=> GDP + H+ + Trehalose 6-phosphate (rxn15311, EC 2.4.1.36)
- beta-D-Glucose 6-phosphate => Inositol 3-phosphate (rxn15669, EC 5.5.1.4)
- beta-D-Glucose 6-phosphate => Phosphate + 2-Deoxyinosose (rxn15772, EC 4.2.3.-)
- Coenzyme F420 + beta-D-Glucose 6-phosphate <=> Reduced coenzyme F420 + 6-phospho-D-glucono-1-5-lactone (rxn16394, EC 1.1.98.2)
- beta-D-Glucose 6-phosphate <=> beta-D-Fructose 6-phosphate (rxn20522, EC 5.3.1.9)
- beta-D-Glucose 6-phosphate + Oxidized-Factor-F420 <=> 6-phospho-D-glucono-1-5-lactone + Reduced-Factor-F420 (rxn21606, EC 1.1.98.2)
- beta-D-Glucose 6-phosphate + UHPC-MONOMER <=> GLU-UHPC (rxn29940)